Tenofovir Modulates Semaphorin 4D Signaling and Regulates Bone Homeostasis, Which Can Be Counteracted by Dipyridamole and Adenosine A2A Receptor
Tenofovir Modulates Semaphorin 4D Signaling and Regulates Bone Homeostasis, Which Can Be Counteracted by Dipyridamole and Adenosine A2A Receptor. Patricia Llamas-Granda, et al. Int J Mol Sci. 2021 Nov;22(21):11490. PMC8583797, F9

Proposed pathway for tenofovir and Sema4D. Tenofovir promotes Sema4D secretion from osteoclast, and activation of PlexinB1 in osteoblast, activation of RhoA phosphorylation and ROCK1 activation and inhibition of IGF1R/IRS1. Treatment with compounds that increase extracellular adenosine levels, such as dipyridamole, can revert this effect. OC: osteoclast; OB: osteoblast, A2AR: adenosine A2A receptor: Ent1: Equilibrative nucleoside transporter1; Sema 4D: Semaphorin 4D; ERBB2: receptor tyrosine-protein kinase erbB-2. Vav3:Vav Guanine Nucleotide Exchange Factor 3: ARHGAP18: Rho GTPase Activating Protein 18. IGF1: insulin-like growth factor-1; IRS1: Insulin receptor substrate 1.

Automatic matches of the figure's words to Homo sapiens gene names (unchecked): SEMA4D, ERBB2, RHOA, VAV3, ROCK1, IRS1, IGF1R
Automatic matches of the figure's words to Mus musculus gene names (unchecked): Sema4d, Erbb2, Rhoa, Vav3, Rock1, Irs1, Igf1r
